IMP biosynthesis via de novo pathway in Aquifex aeolicus (strain VF5)

Class: Purine metabolism

Sub-pathway: 5-amino-1-(5-phospho-D-ribosyl)imidazole from N(2)-formyl-N(1)-(5-phospho-D-ribosyl)glycinamide
Step 1 of 2: Phosphoribosylformylglycinamidine synthase subunit PurL, gene purL (aq_1836), UniProt O67691, EC 6.3.5.3
  N(2)-formyl-N(1)-(5-phospho-beta-D-ribosyl)glycinamide + L-glutamine + ATP + H2O = 2-formamido-N(1)-(5-O-phospho-beta-D-ribosyl)acetamidine + L-glutamate + ADP + phosphate + H(+) [RHEA:17129]
  Location: Cytoplasm
  Evidence for the pathway: by sequence model
Step 1 of 2: Phosphoribosylformylglycinamidine synthase subunit PurQ, gene purQ (aq_1105), UniProt O67190, EC 6.3.5.3, 3.5.1.2
  N(2)-formyl-N(1)-(5-phospho-beta-D-ribosyl)glycinamide + L-glutamine + ATP + H2O = 2-formamido-N(1)-(5-O-phospho-beta-D-ribosyl)acetamidine + L-glutamate + ADP + phosphate + H(+) [RHEA:17129]
  L-glutamine + H2O = L-glutamate + NH4(+) [RHEA:15889]
  Location: Cytoplasm
  Function: Part of the phosphoribosylformylglycinamidine synthase complex involved in the purines biosynthetic pathway. Catalyzes the ATP-dependent conversion of formylglycinamide ribonucleotide (FGAR) and glutamine to yield formylglycinamidine ribonucleotide (FGAM) and glutamate. The FGAM synthase complex is composed of three subunits. PurQ produces an ammonia molecule by converting glutamine to glutamate. PurL transfers the ammonia molecule to FGAR to form FGAM in an ATP-dependent manner. PurS interacts with PurQ and PurL and is thought to assist in the transfer of the ammonia molecule from PurQ to PurL.
  Evidence for the pathway: by sequence model

Sub-pathway: 5-amino-1-(5-phospho-D-ribosyl)imidazole-4-carboxylate from 5-amino-1-(5-phospho-D-ribosyl)imidazole (N5-CAIR route)
Step 1 of 2: N5-carboxyaminoimidazole ribonucleotide synthase, gene purK (aq_245), UniProt O66608, EC 6.3.4.18
  5-amino-1-(5-phospho-beta-D-ribosyl)imidazole + hydrogencarbonate + ATP = 5-carboxyamino-1-(5-phospho-D-ribosyl)imidazole + ADP + phosphate + 2 H(+) [RHEA:19317]
  Function: Catalyzes the ATP-dependent conversion of 5-aminoimidazole ribonucleotide (AIR) and HCO(3)(-) to N5-carboxyaminoimidazole ribonucleotide (N5-CAIR).
  Evidence for the pathway: by sequence model
Step 2 of 2: N5-carboxyaminoimidazole ribonucleotide mutase, gene purE (aq_1178), UniProt O67239, EC 5.4.99.18
  5-carboxyamino-1-(5-phospho-D-ribosyl)imidazole + H(+) = 5-amino-1-(5-phospho-D-ribosyl)imidazole-4-carboxylate [RHEA:13193]
  Evidence for the pathway: by sequence model

Sub-pathway: 5-amino-1-(5-phospho-D-ribosyl)imidazole-4-carboxamide from 5-amino-1-(5-phospho-D-ribosyl)imidazole-4-carboxylate
Step 1 of 2: Phosphoribosylaminoimidazole-succinocarboxamide synthase, gene purC (aq_2117), UniProt O67881, EC 6.3.2.6
  5-amino-1-(5-phospho-D-ribosyl)imidazole-4-carboxylate + L-aspartate + ATP = (2S)-2-[5-amino-1-(5-phospho-beta-D-ribosyl)imidazole-4-carboxamido]succinate + ADP + phosphate + 2 H(+) [RHEA:22628]
Step 2 of 2: Adenylosuccinate lyase, gene purB (aq_597), UniProt O66856, EC 4.3.2.2
  N(6)-(1,2-dicarboxyethyl)-AMP => fumarate + AMP [RHEA:16853]
  (2S)-2-[5-amino-1-(5-phospho-beta-D-ribosyl)imidazole-4-carboxamido]succinate => 5-amino-1-(5-phospho-beta-D-ribosyl)imidazole-4-carboxamide + fumarate [RHEA:23920]
  Function: Catalyzes two reactions in de novo purine nucleotide biosynthesis. Catalyzes the breakdown of 5-aminoimidazole- (N-succinylocarboxamide) ribotide (SAICAR or 2-[5-amino-1-(5-phospho-beta-D-ribosyl)imidazole-4-carboxamido]succinate) to 5-aminoimidazole-4-carboxamide ribotide (AICAR or 5-amino-1-(5-phospho-beta-D-ribosyl)imidazole-4-carboxamide) and fumarate, and of adenylosuccinate (ADS or N(6)-(1,2-dicarboxyethyl)-AMP) to adenosine monophosphate (AMP) and fumarate.

Sub-pathway: 5-formamido-1-(5-phospho-D-ribosyl)imidazole-4-carboxamide from 5-amino-1-(5-phospho-D-ribosyl)imidazole-4-carboxamide (10-formyl THF route)
Step 1 of 1: Bifunctional purine biosynthesis protein PurH, gene purH (aq_1963), UniProt O67775, EC 2.1.2.3, 3.5.4.10
  (6R)-10-formyltetrahydrofolate + 5-amino-1-(5-phospho-beta-D-ribosyl)imidazole-4-carboxamide = 5-formamido-1-(5-phospho-D-ribosyl)imidazole-4-carboxamide + (6S)-5,6,7,8-tetrahydrofolate [RHEA:22192]
  IMP + H2O = 5-formamido-1-(5-phospho-D-ribosyl)imidazole-4-carboxamide [RHEA:18445]
  Evidence for the pathway: by sequence model

Sub-pathway: IMP from 5-formamido-1-(5-phospho-D-ribosyl)imidazole-4-carboxamide
Step 1 of 1: Bifunctional purine biosynthesis protein PurH, gene purH (aq_1963), UniProt O67775, EC 2.1.2.3, 3.5.4.10
  (6R)-10-formyltetrahydrofolate + 5-amino-1-(5-phospho-beta-D-ribosyl)imidazole-4-carboxamide = 5-formamido-1-(5-phospho-D-ribosyl)imidazole-4-carboxamide + (6S)-5,6,7,8-tetrahydrofolate [RHEA:22192]
  IMP + H2O = 5-formamido-1-(5-phospho-D-ribosyl)imidazole-4-carboxamide [RHEA:18445]
  Evidence for the pathway: by sequence model

Sub-pathway: N(1)-(5-phospho-D-ribosyl)glycinamide from 5-phospho-alpha-D-ribose 1-diphosphate
Step 2 of 2: Phosphoribosylamine--glycine ligase, gene purD (aq_742), UniProt O66949, EC 6.3.4.13
  5-phospho-beta-D-ribosylamine + glycine + ATP = N(1)-(5-phospho-beta-D-ribosyl)glycinamide + ADP + phosphate + H(+) [RHEA:17453]
  Cofactors: Mg(2+), Mn(2+)
  Evidence for the pathway: by sequence model
